Candidate Homo sapiens genes, from OCR of the figure and alias matching: LCK, LAT, ITK, ZAP70

Caption: Analog amplifier model for the mechanism of coagonism. Nonstimulatory pMHC molecules recruit CD8-Lck into the immunological synapse. Preconcentrated Lck further phosphorylate the ITAMs of TCR-CD3ζ which are engaged with specific antigenic pMHC. Enhanced pCD3ζ provide more docking sites for Zap70 to be phosphorylated. Enhanced pZap70 signal amplifies the downstream TCR signaling pathway including the phosphorylation of Erk. pErk translocates into the nucleus and enhances the effector functional readouts of T-cell activation
Paper: Nonstimulatory peptide–MHC enhances human T-cell antigen-specific responses by amplifying proximal TCR signaling. Xiang Zhao, et al. Nat Commun. 2018;9:2716. PMC6045629, Fig. 9
Pathway figure: Mechanism of coagonism
